penigequinolone biosynthetic gene cluster (FunBGCs FBGC00109)

Organism: Penicillium thymicola IBT5891
Core enzymes: NRPS, PT (DMATS), PT (DMATS)

Genes, in cluster order
- penA (ANY57879.1): FAD-dependent monooxygenase PenA
- penB (ANY57880.1): cytochrome P450 monooxygenase PenB
- penC (ANY57881.1): methyltransferase PenC
- penD (ANY57882.1): short-chain dehydrogenase/reductase PenD
- penE (ANY57883.1): FAD-dependent monooxygenase PenE
- penF (ANY57884.1): quinolone epoxide rearrangement protein PenF
- penG (ANY57885.1): DMATS-type prenyltransferase PenG
- penH (ANY57886.1): FAD-linked oxidoreductase PenH
- penI (ANY57887.1): DMATS-type prenyltransferase PenI
- penJ (ANY57888.1): epoxide hydrolase PenJ
- penK (ANY57889.1): methyltransferase PenK
- penL (ANY57890.1): cyclopenase PenL
- penM (ANY57891.1): 2OG-Fe(II)-dependent dioxygenase PenM
- penN (ANY57892.1): nonribosomal peptide synthetase PenN

References: PMID 25859931, doi:10.1021/jacs.5b03022